Cadmium
Xenopus laevis, Comparative Toxicogenomics Database, MeSH D002104

Cadmium results in decreased activity of protein:
- GAPDH (PMID 12798935)
- GTF3A (PMID 8600461)

Cadmium results in increased activity of protein:
- HSF1 (PMID 9551088)

Interactions in context:
- Cadmium results in decreased activity of [SCNN1A protein co-treated with SCNN1B protein co-treated with SCNN1G protein] (PMID 27045669)

Effects on cell and tissue processes:
- Cadmium inhibits the reaction [Amiloride results in decreased sodium channel activity], in Kidney, Epithelial Cells, Cell Line (PMID 27045669)
- Cadmium results in decreased sodium channel activity, in Kidney, Epithelial Cells, Cell Line (PMID 27045669)
